# Thiol
KEGG compound C00145
Also called: Mercaptan

## Properties
  Formula: HSR

## Reactions
  Thiol + S-Adenosyl-L-methionine <=> Methyl thioether + S-Adenosyl-L-homocysteine (R01235, EC 2.1.1.9)
  3'-Phosphoadenylyl sulfate + Thiol <=> Adenosine 3',5'-bisphosphate + S-Alkyl thiosulfate (R01236, EC 2.8.2.16)
  Thioglucoside + H2O <=> Thiol + Sugar (R01237, EC 3.2.1.147)
  Ubiquitin C-terminal thiolester + H2O <=> Ubiquitin + Thiol (R02418, EC 3.4.19.12)
  [Sulfatase]-L-cysteine + Oxygen + 2 Thiol <=> [Sulfatase]-3-oxo-L-alanine + Hydrogen sulfide + Oxidized thiol-containing reductant + H2O (R11878, EC 1.8.3.7)
  L-Cysteine-S-conjugate + H2O <=> Thiol + Ammonia + Pyruvate (R12188, EC 4.4.1.13)

## Comment
  Generic compound in reaction hierarchy

## Cross-references
  PubChem: 3445
  ChEBI: 29256
